RHEA:70183: isomaltosyltransferase

Enzyme classification: EC 2.4.1.387, isomaltosyltransferase
Equation: 2 alpha-isomaltosyl-(1->4)-D-maltotriose = alpha-isomaltosyl-(1->3)-alpha-isomaltosyl-(1->4)-D-maltotriose + D-maltotriose
Left side:
- 2 x alpha-isomaltosyl-(1->4)-D-maltotriose [α-D-Glcp-(1→6)-α-D-Glcp-(1→4)-α-D-Glcp-(1→4)-α-D-Glcp-(1→4)-D-Glcp]: CHEBI:186601; formula C30H52O26, charge 0; SMILES OC[C@H]1O[C@H](OC[C@H]2O[C@H](O[C@H]3[C@H](O)[C@@H](O)[C@@H](O[C@H]4[C@H](O)[C@@H](O)[C@@H](O[C@H]5[C@H](O)[C@@H](O)C(O)O[C@@H]5CO)O[C@@H]4CO)O[C@@H]3CO)[C@H](O)[C@@H](O)[C@@H]2O)[C@H](O)[C@@H](O)[C@@H]1O
Right side:
- alpha-isomaltosyl-(1->3)-alpha-isomaltosyl-(1->4)-D-maltotriose [α-D-Glcp-(1→6)-α-D-Glcp-(1→3)-α-D-Glcp-(1→6)-α-D-Glcp-(1→4)-α-D-Glcp-(1→4)-α-D-Glcp-(1→4)-D-Glcp]: CHEBI:187867; formula C42H72O36, charge 0; SMILES OC[C@H]1O[C@H](OC[C@H]2O[C@H](O[C@@H]3[C@@H](O)[C@@H](OC[C@H]4O[C@H](O[C@H]5[C@H](O)[C@@H](O)[C@@H](O[C@H]6[C@H](O)[C@@H](O)[C@@H](O[C@H]7[C@H](O)[C@@H](O)C(O)O[C@@H]7CO)O[C@@H]6CO)O[C@@H]5CO)[C@H](O)[C@@H](O)[C@@H]4O)O[C@H](CO)[C@H]3O)[C@H](O)[C@@H](O)[C@@H]2O)[C@H](O)[C@@H](O)[C@@H]1O
- D-maltotriose [α-D-Glcp-(1→4)-α-D-Glcp-(1→4)-D-Glcp]: CHEBI:140999; formula C18H32O16, charge 0; SMILES OC[C@H]1O[C@H](O[C@H]2[C@H](O)[C@@H](O)[C@@H](O[C@H]3[C@H](O)[C@@H](O)C(O)O[C@@H]3CO)O[C@@H]2CO)[C@H](O)[C@@H](O)[C@@H]1O
Reaction SMILES (left to right): OC[C@H]1O[C@H](OC[C@H]2O[C@H](O[C@H]3[C@H](O)[C@@H](O)[C@@H](O[C@H]4[C@H](O)[C@@H](O)[C@@H](O[C@H]5[C@H](O)[C@@H](O)C(O)O[C@@H]5CO)O[C@@H]4CO)O[C@@H]3CO)[C@H](O)[C@@H](O)[C@@H]2O)[C@H](O)[C@@H](O)[C@@H]1O.OC[C@H]1O[C@H](OC[C@H]2O[C@H](O[C@H]3[C@H](O)[C@@H](O)[C@@H](O[C@H]4[C@H](O)[C@@H](O)[C@@H](O[C@H]5[C@H](O)[C@@H](O)C(O)O[C@@H]5CO)O[C@@H]4CO)O[C@@H]3CO)[C@H](O)[C@@H](O)[C@@H]2O)[C@H](O)[C@@H](O)[C@@H]1O>>OC[C@H]1O[C@H](OC[C@H]2O[C@H](O[C@@H]3[C@@H](O)[C@@H](OC[C@H]4O[C@H](O[C@H]5[C@H](O)[C@@H](O)[C@@H](O[C@H]6[C@H](O)[C@@H](O)[C@@H](O[C@H]7[C@H](O)[C@@H](O)C(O)O[C@@H]7CO)O[C@@H]6CO)O[C@@H]5CO)[C@H](O)[C@@H](O)[C@@H]4O)O[C@H](CO)[C@H]3O)[C@H](O)[C@@H](O)[C@@H]2O)[C@H](O)[C@@H](O)[C@@H]1O.OC[C@H]1O[C@H](O[C@H]2[C@H](O)[C@@H](O)[C@@H](O[C@H]3[C@H](O)[C@@H](O)C(O)O[C@@H]3CO)O[C@@H]2CO)[C@H](O)[C@@H](O)[C@@H]1O
Status: approved, chemically balanced.
Cross-references: MetaCyc RXN-22635; KEGG R12984

Enzymes curated in Swiss-Prot (1 proteins, 1 organisms):
- Sporosarcina globispora (Bacillus globisporus): ctsY, Isomaltosyltransferase (Q8RQV0; physiological direction left-to-right; experimental; PMID:12400677)

Literature: PMID:14553982, PMID:12400677
